Reaction class: C1b-C2a:P1b-*:C5a-C2c; C5a-C2c:*-*:C1b+C6a+O5a-C2a+C6a+O2b; O5a-O2b:*-P1b:C5a-C2c; P1b-P1b:C1b+*-*+O2b:O1c+O1c+O1c-O1c+O1c+O1c
KEGG reaction class RC02792 (atom-type changes at the reaction centre, the different atoms and the matched atoms)

Substrate-product pairs
  Phosphoenolpyruvate / 3-Phosphonopyruvate

Reactions
  Phosphoenolpyruvate <=> 3-Phosphonopyruvate (R00661)

Pathways
  Phosphonate and phosphinate metabolism (rn00440)
  Biosynthesis of various antibiotics (rn00998)
  Metabolic pathways (rn01100)
  Biosynthesis of secondary metabolites (rn01110)
  Microbial metabolism in diverse environments (rn01120)

Orthologs
  phosphoenolpyruvate phosphomutase [EC:5.4.2.9] (K01841)
  phosphoenolpyruvate phosphomutase / 2-hydroxyethylphosphonate cytidylyltransferase [EC:5.4.2.9 2.7.7.104] (K23999)
